Streptomycin (cpd00328) in ModelSEED biochemistry

formula C21H42N7O12, charge 3, mass 584.0; SMILES C[NH2+][C@@H]1[C@H](O[C@H]2[C@H](O[C@H]3[C@H](O)[C@@H](O)[C@H]([NH+]=C(N)N)[C@@H](O)[C@@H]3[NH+]=C(N)N)O[C@@H](C)[C@]2(O)C=O)O[C@@H](CO)[C@H](O)[C@H]1O; InChIKey UCSJYZPVAKXKNQ-HZYVHMACSA-Q

Synonyms: (1R,2R,3S,4R,5R,6S)-2,4-bis{[amino(iminio)methyl]amino}-3,5,6-trihydroxycyclohexyl 5-deoxy-2-O-[2-deoxy-2-(methylammonio)-alpha-L-glucopyranosyl]-3-C-formyl-alpha-L-lyxofuranoside; streptomycin trication

KEGG C00413; MetaCyc STREPTOMYCIN; ChEBI 58007; BiGG Stmyn

Formed in:
- H2O + Streptomycin 6-phosphate => Phosphate + Streptomycin (rxn01596, EC 3.1.3.39)
- H2O [inside] + ATP [inside] + Streptomycin [inside] => ADP [inside] + Phosphate [inside] + H+ [inside] + Streptomycin [outside] (rxn18891, EC 3.6.3.44)
- PPi + 6-O-guanylylstreptomycin => GTP + Streptomycin (rxn56733)
Consumed in:
- ATP + Streptomycin <=> ADP + H+ + Streptomycin 6-phosphate (rxn01593, EC 2.7.1.72)
- ATP + Streptomycin => PPi + 3''-Adenylylstreptomycin (rxn01594, EC 2.7.7.47)
- ATP + Streptomycin <=> ADP + H+ + Streptomycin 3''-phosphate (rxn01595, EC 2.7.1.87)
- ATP + H+ + Streptomycin <=> PPi + 3"-Adenylylstreptomycin (rxn10881)
- ATP + Streptomycin => PPi + 6-O-adenylylstreptomycin (rxn55424)